Pathway figure: Malignant Melanoma in the 21st Century: The Emerging Molecular Landscape
Paper: Malignant Melanoma in the 21st Century: The Emerging Molecular Landscape. Aleksandar Sekulic, et al. Mayo Clin Proc. 2008 Jul;83(7):825-846. PMC2739389, FIGURE 2
Candidate Homo sapiens genes, from OCR of the figure and alias matching: HGF, IGF1, IGF2, IGF1R, PTEN, PDK1, BRAF, MTOR, CCND1, MITF, MAPK3, MAPK1, CDK6, CDK4, FOXO1, ELK1

Caption: Activation of various receptor tyrosine kinases (VEGFR, C-KIT, C-MET, FGFR, IGF1R, and others) by their cognate ligands (VEGF, SCF, HGF, FGF, and IGF1/2, respectively) leads to proliferation and survival of melanoma cells through two interacting signal transduction pathways. Ligand availability through autocrine loops (eg, VEGF), paracrine secretion (eg, IGF1), as well as IGFBPs can modulate activation of these pathways. Within the MAPK pathway, activated receptors lead to SHC-mediated activation of RAS and propagation of signaling through RAF, MEK (also known as MAP2K), and MAPK (also known as ERK). Activated MAPK transduces signals that regulate multiple cell processes including proliferation, differentiation, angiogenesis, and survival. Isolated activation of the MAPK pathway by oncogenic stimuli, such as mutated BRAF, results in expression and secretion of IGFBP7, which, in turn, suppresses MAPK activity and induces senescence, as seen in benign nevi. Melanomas seem to circumvent this negative feedback loop by blocking the expression of IGFBP7 through yet unidentified mechanisms. The second essential signaling pathway stimulated by receptor tyrosine kinases is the PI3K/AKT pathway. PI3K, a lipid kinase, catalyzes the phosphorylation of phosphatidylinositol (PI). Triple phosphorylation of PI is necessary for the association of AKT with the cell membrane and its subsequent activation by PDK1. The key regulatory component is PTEN, a phosphatase that regulates PI3K and SHC phosphorylation. RAS may also regulate PI3K activity. Through activated AKT, a number of key mitogenic processes are activated including inhibition of apoptosis, survival gene transcription, cell cycle progression, protein translation, and cell growth and proliferation. The balance between AKT activation and PTEN regulatory activity is a key determinant in cell cycle progression. FGF = fibroblast growth factor; HGF = hepatocyte growth factor; IGF = insulinlike growth factor; P = phosphate; VEGF = vascular endothelial growth factor; ? = mechanism unknown. For expansion of other abbreviations, see Glossary on page 846.
